RHEA:24304: glycine dehydrogenase (aminomethyl-transferring) (part 2 of 2)

Enzyme classification: EC 1.4.4.2, glycine dehydrogenase (aminomethyl-transferring)
Equation: N(6)-[(R)-lipoyl]-L-lysyl-[glycine-cleavage complex H protein] + glycine + H(+) = N(6)-[(R)-S(8)-aminomethyldihydrolipoyl]-L-lysyl-[glycine-cleavage complex H protein] + CO2
Participants:
- N(6)-[(R)-lipoyl]-L-lysyl-[glycine-cleavage complex H protein]: GENERIC:10494; reactive part N(6)-[(R)-lipoyl]-L-lysine residue (CHEBI:83099)
- glycine [glycine zwitterion]: CHEBI:57305; formula C2H5NO2, charge 0; SMILES [NH3+]CC(=O)[O-]
- H(+) [hydron]: CHEBI:15378; formula H, charge 1; SMILES [H+]
- N(6)-[(R)-S(8)-aminomethyldihydrolipoyl]-L-lysyl-[glycine-cleavage complex H protein]: GENERIC:10495; reactive part N(6)-[(R)-S(8)-aminomethyldihydrolipoyl]-L-lysine residue (CHEBI:83143)
- CO2 [carbon dioxide]: CHEBI:16526; formula CO2, charge 0; SMILES O=C=O
Reaction SMILES (left to right): *N[C@@H](CCCCNC(=O)CCCC[C@@H]1CCSS1)C(*)=O.[NH3+]CC(=O)[O-].[H+]>>*N[C@@H](CCCCNC(=O)CCCC[C@@H](S)CCSC[NH3+])C(*)=O.O=C=O
Status: approved, chemically balanced.
Gene Ontology function: GO:0004375 glycine dehydrogenase (decarboxylating) activity
Cross-references: EcoCyc GCVP-RXN; MetaCyc GCVP-RXN; KEGG R03425

- Mesorhizobium japonicum (strain LMG 29417 / CECT 9101 / MAFF 303099) (Mesorhizobium loti (strain MAFF 303099)): gcvP, Glycine dehydrogenase (decarboxylating) (Q98LT6; by sequence model)
- Metallosphaera sedula (strain ATCC 51363 / DSM 5348 / JCM 9185 / NBRC 15509 / TH2): gcvPA, Probable glycine dehydrogenase (decarboxylating) subunit 1 (A4YHB7; by sequence model)
- Methylocella silvestris (strain DSM 15510 / CIP 108128 / LMG 27833 / NCIMB 13906 / BL2): gcvPA, Probable glycine dehydrogenase (decarboxylating) subunit 1 (B8EPH9; by sequence model)
- Methylococcus capsulatus (strain ATCC 33009 / NCIMB 11132 / Bath): gcvPA, Probable glycine dehydrogenase (decarboxylating) subunit 1 (Q60BW4; by sequence model); gcvPB, Probable glycine dehydrogenase (decarboxylating) subunit 2 (Q60BW5; by sequence model)
- Moorella thermoacetica (strain ATCC 39073 / JCM 9320): gcvPA, Probable glycine dehydrogenase (decarboxylating) subunit 1 (Q2RH48; by sequence model)
- Mus musculus (Mouse): Gldc, Glycine dehydrogenase (decarboxylating), mitochondrial (Q91W43; by similarity)
- Mycobacterium avium (strain 104): gcvP, Glycine dehydrogenase (decarboxylating) (A0QGN2; by sequence model)
- Mycobacterium bovis (strain ATCC BAA-935 / AF2122/97): gcvP, Glycine dehydrogenase (decarboxylating) (Q7VET8; by sequence model)
- Mycobacterium bovis (strain BCG / Pasteur 1173P2): gcvP, Glycine dehydrogenase (decarboxylating) (A1KJP4; by sequence model)
- Mycobacterium bovis (strain BCG / Tokyo 172 / ATCC 35737 / TMC 1019): gcvP, Glycine dehydrogenase (decarboxylating) (C1APA9; by sequence model)
- Mycobacterium leprae (strain Br4923): gcvP, Glycine dehydrogenase (decarboxylating) (B8ZSN5; by sequence model)
- Mycobacterium leprae (strain TN): gcvP, Glycine dehydrogenase (decarboxylating) (O32915; by sequence model)
- Mycobacterium tuberculosis (strain ATCC 25177 / H37Ra): gcvP, Glycine dehydrogenase (decarboxylating) (A5U3J9; by sequence model)
- Mycobacterium tuberculosis (strain ATCC 25618 / H37Rv): gcvP, Probable glycine dehydrogenase (decarboxylating) (P9WN53)
- Mycobacterium tuberculosis (strain CDC 1551 / Oshkosh): gcvP, Probable glycine dehydrogenase (decarboxylating) (P9WN52)
- Mycolicibacterium gilvum (strain PYR-GCK) (Mycobacterium gilvum (strain PYR-GCK)): gcvP, Glycine dehydrogenase (decarboxylating) (A4TA90; by sequence model)
- Mycolicibacterium paratuberculosis (strain ATCC BAA-968 / K-10) (Mycobacterium paratuberculosis): gcvP, Glycine dehydrogenase (decarboxylating) (Q73ZQ6; by sequence model)
- Neisseria gonorrhoeae (strain ATCC 700825 / FA 1090): gcvP, Glycine dehydrogenase (decarboxylating) (Q5F761; by sequence model)
- Neisseria gonorrhoeae (strain NCCP11945): gcvP, Glycine dehydrogenase (decarboxylating) (B4RN40; by sequence model)
- Neisseria meningitidis serogroup A / serotype 4A (strain DSM 15465 / Z2491): gcvP, Glycine dehydrogenase (decarboxylating) (Q9JT86; by sequence model)
- Neisseria meningitidis serogroup C (strain 053442): gcvP, Glycine dehydrogenase (decarboxylating) (A9M1P7; by sequence model)
- Neisseria meningitidis serogroup C / serotype 2a (strain ATCC 700532 / DSM 15464 / FAM18): gcvP, Glycine dehydrogenase (decarboxylating) (A1KV85; by sequence model)
- Nitratidesulfovibrio vulgaris (strain ATCC 29579 / DSM 644 / CCUG 34227 / NCIMB 8303 / VKM B-1760 / Hildenborough) (Desulfovibrio vulgaris): gcvPA, Probable glycine dehydrogenase (decarboxylating) subunit 1 (Q72C59; by sequence model)
- Nitratidesulfovibrio vulgaris (strain DP4) (Desulfovibrio vulgaris): gcvPA, Probable glycine dehydrogenase (decarboxylating) subunit 1 (A1VE02; by sequence model)
- Nitratidesulfovibrio vulgaris (strain DSM 19637 / Miyazaki F) (Desulfovibrio vulgaris): gcvPA, Probable glycine dehydrogenase (decarboxylating) subunit 1 (B8DP96; by sequence model)
- Nitrobacter hamburgensis (strain DSM 10229 / NCIMB 13809 / X14): gcvP, Glycine dehydrogenase (decarboxylating) (Q1QMW0; by sequence model)
- Nitrobacter winogradskyi (strain ATCC 25391 / DSM 10237 / CIP 104748 / NCIMB 11846 / Nb-255): gcvP, Glycine dehydrogenase (decarboxylating) (Q3ST46; by sequence model)
- Nitrosococcus oceani (strain ATCC 19707 / BCRC 17464 / JCM 30415 / NCIMB 11848 / C-107): gcvPB, Probable glycine dehydrogenase (decarboxylating) subunit 2 (Q3J846; by sequence model)
- Nitrosomonas europaea (strain ATCC 19718 / CIP 103999 / KCTC 2705 / NBRC 14298): gcvPB, Probable glycine dehydrogenase (decarboxylating) subunit 2 (Q82WQ3; by sequence model); gcvPA, Probable glycine dehydrogenase (decarboxylating) subunit 1 (Q82WQ4; by sequence model)
- Nitrosomonas eutropha (strain DSM 101675 / C91 / Nm57): gcvPA, Probable glycine dehydrogenase (decarboxylating) subunit 1 (Q0AEP9; by sequence model); gcvPB, Probable glycine dehydrogenase (decarboxylating) subunit 2 (Q0AEQ0; by sequence model)
- Nitrosospira multiformis (strain ATCC 25196 / NCIMB 11849 / C 71): gcvPA, Probable glycine dehydrogenase (decarboxylating) subunit 1 (Q2YCK1; by sequence model); gcvPB, Probable glycine dehydrogenase (decarboxylating) subunit 2 (Q2YCK3; by sequence model)
- Nocardia farcinica (strain IFM 10152): gcvP, Glycine dehydrogenase (decarboxylating) (Q5YWV4; by sequence model)
- Nostoc punctiforme (strain ATCC 29133 / PCC 73102): gcvP, Glycine dehydrogenase (decarboxylating) (B2J427; by sequence model)
- Nostoc sp. (strain PCC 7120 / SAG 25.82 / UTEX 2576): gcvP, Glycine dehydrogenase (decarboxylating) (Q8YNF9; by sequence model)
- Novosphingobium aromaticivorans (strain ATCC 700278 / DSM 12444 / CCUG 56034 / CIP 105152 / NBRC 16084 / F199): gcvPA, Probable glycine dehydrogenase (decarboxylating) subunit 1 (Q2G781; by sequence model)
- Oceanobacillus iheyensis (strain DSM 14371 / CIP 107618 / JCM 11309 / KCTC 3954 / HTE831): gcvPA, Probable glycine dehydrogenase (decarboxylating) subunit 1 (Q8CXE0; by sequence model); gcvPB, Probable glycine dehydrogenase (decarboxylating) subunit 2 (Q8CXE1; by sequence model)
- Oleidesulfovibrio alaskensis (strain ATCC BAA-1058 / DSM 17464 / G20) (Desulfovibrio alaskensis): gcvPA, Probable glycine dehydrogenase (decarboxylating) subunit 1 (Q311A7; by sequence model)
- Paraburkholderia phytofirmans (strain DSM 17436 / LMG 22146 / PsJN) (Burkholderia phytofirmans): gcvP, Glycine dehydrogenase (decarboxylating) (B2T7I8; by sequence model)
- Paraburkholderia xenovorans (strain LB400): gcvP, Glycine dehydrogenase (decarboxylating) (Q13SR6; by sequence model)
- Paramagnetospirillum magneticum (strain ATCC 700264 / AMB-1) (Magnetospirillum magneticum): gcvPA, Probable glycine dehydrogenase (decarboxylating) subunit 1 (Q2W9A3; by sequence model)
- Parasynechococcus marenigrum (strain WH8102): gcvP, Glycine dehydrogenase (decarboxylating) (Q7U3Q5; by sequence model)
- Parvibaculum lavamentivorans (strain DS-1 / DSM 13023 / NCIMB 13966): gcvPA, Probable glycine dehydrogenase (decarboxylating) subunit 1 (A7HQY0; by sequence model)
- Pectobacterium atrosepticum (strain SCRI 1043 / ATCC BAA-672) (Erwinia carotovora subsp. atroseptica): gcvP, Glycine dehydrogenase (decarboxylating) (Q6D974; by sequence model)
- Pectobacterium carotovorum subsp. carotovorum (strain PC1): gcvP, Glycine dehydrogenase (decarboxylating) (C6D8X1; by sequence model)
- Pelagibacter ubique (strain HTCC1062): gcvP, Glycine dehydrogenase (decarboxylating) (Q4FMV1; by sequence model)
- Pelodictyon phaeoclathratiforme (strain DSM 5477 / BU-1): gcvPB, Probable glycine dehydrogenase (decarboxylating) subunit 2 (B4SB96; by sequence model); gcvPA, Probable glycine dehydrogenase (decarboxylating) subunit 1 (B4SE02; by sequence model)
- Phenylobacterium zucineum (strain HLK1): gcvPA, Probable glycine dehydrogenase (decarboxylating) subunit 1 (B4RF16; by sequence model)
- Photobacterium profundum (strain SS9): gcvP, Glycine dehydrogenase (decarboxylating) (Q6LHN5; by sequence model)
- Photorhabdus laumondii subsp. laumondii (strain DSM 15139 / CIP 105565 / TT01) (Photorhabdus luminescens subsp. laumondii): gcvP, Glycine dehydrogenase (decarboxylating) (Q7N199; by sequence model)
- Pisum sativum (Garden pea) (Lathyrus oleraceus): GDCSP, Glycine dehydrogenase (decarboxylating), mitochondrial (P26969)
- Prochlorococcus marinus (strain MIT 9303): gcvP, Glycine dehydrogenase (decarboxylating) (A2CDR0; by sequence model)
- Prochlorococcus marinus (strain MIT 9313): gcvP, Glycine dehydrogenase (decarboxylating) (Q7V411; by sequence model)
- Prochlorococcus marinus (strain NATL1A): gcvP, Glycine dehydrogenase (decarboxylating) (A2C5D4; by sequence model)
- Prochlorococcus marinus (strain NATL2A): gcvP, Glycine dehydrogenase (decarboxylating) (Q46IC1; by sequence model)
- Prochlorococcus marinus (strain SARG / CCMP1375 / SS120): gcvP, Glycine dehydrogenase (decarboxylating) (Q7V9K4; by sequence model)
- Prosthecochloris aestuarii (strain DSM 271 / SK 413): gcvPB, Probable glycine dehydrogenase (decarboxylating) subunit 2 (B4S3N4; by sequence model); gcvPA, Probable glycine dehydrogenase (decarboxylating) subunit 1 (B4S5J4; by sequence model)
- Proteus mirabilis (strain HI4320): gcvP, Glycine dehydrogenase (decarboxylating) (B4F0N7; by sequence model)
- Protochlamydia amoebophila (strain UWE25): gcvPA, Probable glycine dehydrogenase (decarboxylating) subunit 1 (Q6MEJ2; by sequence model)
- Pseudoalteromonas translucida (strain TAC 125): gcvP, Glycine dehydrogenase (decarboxylating) (Q3IFW1; by sequence model)
- Pseudomonas aeruginosa (strain ATCC 15692 / DSM 22644 / CIP 104116 / JCM 14847 / LMG 12228 / 1C / PRS 101 / PAO1): gcvP2, Glycine dehydrogenase (decarboxylating) 2 (Q9HTX7); gcvP1, Glycine dehydrogenase (decarboxylating) 1 (Q9I137)
- Pseudomonas fluorescens (strain ATCC BAA-477 / NRRL B-23932 / Pf-5): gcvP2, Glycine dehydrogenase (decarboxylating) 2 (Q4K416; by sequence model); gcvP1, Glycine dehydrogenase (decarboxylating) 1 (Q4K7Q8; by sequence model)
- Pseudomonas fluorescens (strain Pf0-1): gcvP2, Glycine dehydrogenase (decarboxylating) 2 (Q3K4Z1; by sequence model); gcvP1, Glycine dehydrogenase (decarboxylating) 1 (Q3K7X5; by sequence model)
- Pseudomonas fluorescens (strain SBW25): gcvP, Glycine dehydrogenase (decarboxylating) (C3JYR1; by sequence model)
- Pseudomonas putida (strain ATCC 47054 / DSM 6125 / CFBP 8728 / NCIMB 11950 / KT2440): gcvP2, Glycine dehydrogenase (decarboxylating) 2 (Q88CI9); gcvP1, Glycine dehydrogenase (decarboxylating) 1 (Q88P65)
- Pseudomonas savastanoi pv. phaseolicola (strain 1448A / Race 6) (Pseudomonas syringae pv. phaseolicola (strain 1448A / Race 6)): gcvP, Glycine dehydrogenase (decarboxylating) (Q48ME3; by sequence model)
- Pseudomonas syringae pv. syringae (strain B728a): gcvP, Glycine dehydrogenase (decarboxylating) (Q4ZXH2; by sequence model)
- Pseudomonas syringae pv. tomato (strain ATCC BAA-871 / DC3000): gcvP, Glycine dehydrogenase (decarboxylating) (Q887L5; by sequence model)
- Pseudothermotoga lettingae (strain ATCC BAA-301 / DSM 14385 / NBRC 107922 / TMO) (Thermotoga lettingae): gcvPB, Probable glycine dehydrogenase (decarboxylating) subunit 2 (A8F8M6; by sequence model)
- Psychrobacter arcticus (strain DSM 17307 / VKM B-2377 / 273-4): gcvP, Glycine dehydrogenase (decarboxylating) (Q4FTK9; by sequence model)
- Psychrobacter cryohalolentis (strain ATCC BAA-1226 / DSM 17306 / VKM B-2378 / K5): gcvP, Glycine dehydrogenase (decarboxylating) (Q1QCL7; by sequence model)
- Psychromonas ingrahamii (strain DSM 17664 / CCUG 51855 / 37): gcvP, Glycine dehydrogenase (decarboxylating) (A1SY74; by sequence model)
- Pyrococcus abyssi (strain GE5 / Orsay): gcvPA, Probable glycine dehydrogenase (decarboxylating) subunit 1 (Q9UXT0; by sequence model); gcvPB, Probable glycine dehydrogenase (decarboxylating) subunit 2 (Q9UXT1; by sequence model)
- Pyrococcus furiosus (strain ATCC 43587 / DSM 3638 / JCM 8422 / Vc1): gcvPB, Probable glycine dehydrogenase (decarboxylating) subunit 2 (Q8TZJ2; by sequence model); gcvPA, Probable glycine dehydrogenase (decarboxylating) subunit 1 (Q8TZJ3; by sequence model)
- Pyrococcus horikoshii (strain ATCC 700860 / DSM 12428 / JCM 9974 / NBRC 100139 / OT-3): gcvPA, Probable glycine dehydrogenase (decarboxylating) subunit 1 (O57708; by sequence model); gcvPB, Probable glycine dehydrogenase (decarboxylating) subunit 2 (O57709; by sequence model)
- Ralstonia nicotianae (strain ATCC BAA-1114 / GMI1000) (Ralstonia solanacearum): gcvP, Glycine dehydrogenase (decarboxylating) (Q8XU98; by sequence model)
- Ralstonia pickettii (strain 12J): gcvP, Glycine dehydrogenase (decarboxylating) (B2UG82; by sequence model)
- Rhizobium etli (strain ATCC 51251 / DSM 11541 / JCM 21823 / NBRC 15573 / CFN 42): gcvP, Glycine dehydrogenase (decarboxylating) (Q2K813; by sequence model)
- Rhizobium etli (strain CIAT 652): gcvP, Glycine dehydrogenase (decarboxylating) (B3PP20; by sequence model)
- Rhizobium johnstonii (strain DSM 114642 / LMG 32736 / 3841) (Rhizobium leguminosarum bv. viciae): gcvP, Glycine dehydrogenase (decarboxylating) (Q1MG62; by sequence model)
- Rhizobium leguminosarum bv. trifolii (strain WSM2304): gcvP, Glycine dehydrogenase (decarboxylating) (B5ZQP8; by sequence model)
- Rhizobium meliloti (strain 1021) (Ensifer meliloti) (Sinorhizobium meliloti): gcvP, Glycine dehydrogenase (decarboxylating) (Q92Q11; by sequence model)
- Rhizobium rhizogenes (strain K84 / ATCC BAA-868) (Agrobacterium radiobacter): gcvP, Glycine dehydrogenase (decarboxylating) (B9JFK7; by sequence model)
- Rhizorhabdus wittichii (strain DSM 6014 / CCUG 31198 / JCM 15750 / NBRC 105917 / EY 4224 / RW1) (Sphingomonas wittichii): gcvPA, Probable glycine dehydrogenase (decarboxylating) subunit 1 (A5V9T6; by sequence model)
- Rhodococcoides fascians (Rhodococcus fascians): gcvP, Glycine dehydrogenase (decarboxylating) (Q8G9M2; by sequence model)
- Rhodopirellula baltica (strain DSM 10527 / NCIMB 13988 / SH1): gcvPB, Probable glycine dehydrogenase (decarboxylating) subunit 2 (Q7UNH1; by sequence model)
- Rhodopseudomonas palustris (strain ATCC BAA-98 / CGA009): gcvP, Glycine dehydrogenase (decarboxylating) (Q6N344; by sequence model)
- Rhodopseudomonas palustris (strain BisA53): gcvP, Glycine dehydrogenase (decarboxylating) (Q07R90; by sequence model)
- Rhodospirillum centenum (strain ATCC 51521 / SW): gcvPA, Probable glycine dehydrogenase (decarboxylating) subunit 1 (B6IXI3; by sequence model)
- Rhodospirillum rubrum (strain ATCC 11170 / ATH 1.1.1 / DSM 467 / LMG 4362 / NCIMB 8255 / S1): gcvPA, Probable glycine dehydrogenase (decarboxylating) subunit 1 (Q2RPV1; by sequence model)
- Roseobacter denitrificans (strain ATCC 33942 / OCh 114) (Erythrobacter sp. (strain OCh 114)) (Roseobacter denitrificans): gcvP, Glycine dehydrogenase (decarboxylating) (Q16AX0; by sequence model)
- Saccharolobus islandicus (strain L.S.2.15 / Lassen #1) (Sulfolobus islandicus): gcvPA, Probable glycine dehydrogenase (decarboxylating) subunit 1 (C3MPT5; by sequence model); gcvPB, Probable glycine dehydrogenase (decarboxylating) subunit 2 (C3MPT6; by sequence model)
- Saccharolobus islandicus (strain M.14.25 / Kamchatka #1) (Sulfolobus islandicus): gcvPA, Probable glycine dehydrogenase (decarboxylating) subunit 1 (C3MUU8; by sequence model); gcvPB, Probable glycine dehydrogenase (decarboxylating) subunit 2 (C3MUU9; by sequence model)
- Saccharolobus islandicus (strain M.16.27) (Sulfolobus islandicus): gcvPA, Probable glycine dehydrogenase (decarboxylating) subunit 1 (C3N5G1; by sequence model); gcvPB, Probable glycine dehydrogenase (decarboxylating) subunit 2 (C3N5G2; by sequence model)
- Saccharolobus islandicus (strain M.16.4 / Kamchatka #3) (Sulfolobus islandicus): gcvPA, Probable glycine dehydrogenase (decarboxylating) subunit 1 (C4KH27; by sequence model); gcvPB, Probable glycine dehydrogenase (decarboxylating) subunit 2 (C4KH28; by sequence model)
- Saccharolobus islandicus (strain Y.G.57.14 / Yellowstone #1) (Sulfolobus islandicus): gcvPA, Probable glycine dehydrogenase (decarboxylating) subunit 1 (C3NE25; by sequence model); gcvPB, Probable glycine dehydrogenase (decarboxylating) subunit 2 (C3NE26; by sequence model)
- Saccharolobus islandicus (strain Y.N.15.51 / Yellowstone #2) (Sulfolobus islandicus): gcvPB, Probable glycine dehydrogenase (decarboxylating) subunit 2 (C3NHN7; by sequence model); gcvPA, Probable glycine dehydrogenase (decarboxylating) subunit 1 (C3NHN8; by sequence model)
- Saccharolobus solfataricus (strain ATCC 35092 / DSM 1617 / JCM 11322 / P2) (Sulfolobus solfataricus): gcvPA, Probable glycine dehydrogenase (decarboxylating) subunit 1 (Q97ZI8; by sequence model); gcvPB, Probable glycine dehydrogenase (decarboxylating) subunit 2 (Q97ZI9; by sequence model)
- Saccharomyces cerevisiae (strain ATCC 204508 / S288c) (Baker's yeast): GCV2, Glycine dehydrogenase (decarboxylating), mitochondrial (P49095)
- Saccharophagus degradans (strain 2-40 / ATCC 43961 / DSM 17024): gcvP, Glycine dehydrogenase (decarboxylating) (Q21HU3; by sequence model)
- Salmonella agona (strain SL483): gcvP, Glycine dehydrogenase (decarboxylating) (B5F5H7; by sequence model)
- Salmonella arizonae (strain ATCC BAA-731 / CDC346-86 / RSK2980): gcvP, Glycine dehydrogenase (decarboxylating) (A9MRH2; by sequence model)
- Salmonella dublin (strain CT_02021853): gcvP, Glycine dehydrogenase (decarboxylating) (B5FUG6; by sequence model)
- Salmonella enteritidis PT4 (strain P125109): gcvP, Glycine dehydrogenase (decarboxylating) (B5QXI0; by sequence model)
- Salmonella gallinarum (strain 287/91 / NCTC 13346): gcvP, Glycine dehydrogenase (decarboxylating) (B5RE14; by sequence model)
- Salmonella heidelberg (strain SL476): gcvP, Glycine dehydrogenase (decarboxylating) (B4TGX3; by sequence model)
- Salmonella newport (strain SL254): gcvP, Glycine dehydrogenase (decarboxylating) (B4T548; by sequence model)
- Salmonella paratyphi B (strain ATCC BAA-1250 / SPB7): gcvP, Glycine dehydrogenase (decarboxylating) (A9N3N1; by sequence model)
- Salmonella paratyphi C (strain RKS4594): gcvP, Glycine dehydrogenase (decarboxylating) (C0PY26; by sequence model)
- Salmonella typhi: gcvP, Glycine dehydrogenase (decarboxylating) (Q8Z3X0; by sequence model)
- Salmonella typhimurium (strain LT2 / SGSC1412 / ATCC 700720): gcvP, Glycine dehydrogenase (decarboxylating) (Q8ZM76; by sequence model)
- Schizosaccharomyces pombe (strain 972 / ATCC 24843) (Fission yeast): gcv2, Putative glycine dehydrogenase (decarboxylating), mitochondrial (Q09785)
- Serratia proteamaculans (strain 568): gcvP, Glycine dehydrogenase (decarboxylating) (A8GIR9; by sequence model)
- Shewanella amazonensis (strain ATCC BAA-1098 / SB2B): gcvP, Glycine dehydrogenase (decarboxylating) (A1S965; by sequence model)
- Shewanella baltica (strain OS155 / ATCC BAA-1091): gcvP, Glycine dehydrogenase (decarboxylating) (A3D085; by sequence model)
- Shewanella baltica (strain OS185): gcvP, Glycine dehydrogenase (decarboxylating) (A6WSL1; by sequence model)
- Shewanella baltica (strain OS195): gcvP, Glycine dehydrogenase (decarboxylating) (A9L330; by sequence model)
- Shewanella baltica (strain OS223): gcvP, Glycine dehydrogenase (decarboxylating) (B8EB45; by sequence model)
- Shewanella frigidimarina (strain NCIMB 400): gcvP, Glycine dehydrogenase (decarboxylating) (Q07YC9; by sequence model)
- Shewanella halifaxensis (strain HAW-EB4): gcvP, Glycine dehydrogenase (decarboxylating) (B0TSG5; by sequence model)
- Shewanella loihica (strain ATCC BAA-1088 / PV-4): gcvP, Glycine dehydrogenase (decarboxylating) (A3QHI0; by sequence model)
- Shewanella oneidensis (strain ATCC 700550 / JCM 31522 / CIP 106686 / LMG 19005 / NCIMB 14063 / MR-1): gcvP, Glycine dehydrogenase (decarboxylating) (Q8EIQ6; by sequence model)
- Shewanella pealeana (strain ATCC 700345 / ANG-SQ1): gcvP, Glycine dehydrogenase (decarboxylating) (A8H7S9; by sequence model)
- Shewanella putrefaciens (strain CN-32 / ATCC BAA-453): gcvP, Glycine dehydrogenase (decarboxylating) (A4YAD8; by sequence model)
- Shewanella sediminis (strain HAW-EB3): gcvP, Glycine dehydrogenase (decarboxylating) (A8FZK4; by sequence model)
- Shewanella sp. (strain ANA-3): gcvP, Glycine dehydrogenase (decarboxylating) (A0L103; by sequence model)
- Shewanella sp. (strain MR-4): gcvP, Glycine dehydrogenase (decarboxylating) (Q0HEX2; by sequence model)
- Shewanella sp. (strain MR-7): gcvP, Glycine dehydrogenase (decarboxylating) (Q0HZ28; by sequence model)
- Shewanella sp. (strain W3-18-1): gcvP, Glycine dehydrogenase (decarboxylating) (A1RFY8; by sequence model)
- Shewanella woodyi (strain ATCC 51908 / MS32): gcvP, Glycine dehydrogenase (decarboxylating) (B1KG87; by sequence model)
- Shigella boydii serotype 18 (strain CDC 3083-94 / BS512): gcvP, Glycine dehydrogenase (decarboxylating) (B2U0S0; by sequence model)
- Shigella boydii serotype 4 (strain Sb227): gcvP, Glycine dehydrogenase (decarboxylating) (Q31WG4; by sequence model)
- Shigella dysenteriae serotype 1 (strain Sd197): gcvP, Glycine dehydrogenase (decarboxylating) (Q32BW5; by sequence model)
- Shigella flexneri: gcvP, Glycine dehydrogenase (decarboxylating) (Q83QA2; by sequence model)
- Shigella flexneri serotype 5b (strain 8401): gcvP, Glycine dehydrogenase (decarboxylating) (Q0T0Z5; by sequence model)
- Shigella sonnei (strain Ss046): gcvP, Glycine dehydrogenase (decarboxylating) (Q3YXW7; by sequence model)
- Shouchella clausii (strain KSM-K16) (Alkalihalobacillus clausii): gcvPA, Probable glycine dehydrogenase (decarboxylating) subunit 1 (Q5WF31; by sequence model); gcvPB, Probable glycine dehydrogenase (decarboxylating) subunit 2 (Q5WF32; by sequence model)
- Sinorhizobium medicae (strain WSM419) (Ensifer medicae): gcvP, Glycine dehydrogenase (decarboxylating) (A6U8Q3; by sequence model)
- Sodalis glossinidius (strain morsitans): gcvP, Glycine dehydrogenase (decarboxylating) (Q2NRF0; by sequence model)
- Solanum tuberosum (Potato): GDCSP, Glycine dehydrogenase (decarboxylating), mitochondrial (O49954)
- Solibacter usitatus (strain Ellin6076): gcvPA, Probable glycine dehydrogenase (decarboxylating) subunit 1 (Q02BS4; by sequence model)
- Solidesulfovibrio magneticus (strain ATCC 700980 / DSM 13731 / RS-1) (Desulfovibrio magneticus): gcvPA, Probable glycine dehydrogenase (decarboxylating) subunit 1 (C4XJB9; by sequence model)
- Sorangium cellulosum (strain So ce56) (Polyangium cellulosum (strain So ce56)): gcvPA, Probable glycine dehydrogenase (decarboxylating) subunit 1 (A9FQM4; by sequence model)
- Sphingopyxis alaskensis (strain DSM 13593 / LMG 18877 / RB2256) (Sphingomonas alaskensis): gcvPA, Probable glycine dehydrogenase (decarboxylating) subunit 1 (Q1GRZ2; by sequence model)
- Staphylococcus aureus (strain COL): gcvPA, Probable glycine dehydrogenase (decarboxylating) subunit 1 (Q5HFM3; by sequence model); gcvPB, Probable glycine dehydrogenase (decarboxylating) subunit 2 (Q5HFM4; by sequence model)
- Staphylococcus aureus (strain JH1): gcvPB, Probable glycine dehydrogenase (decarboxylating) subunit 2 (A6U206; by sequence model); gcvPA, Probable glycine dehydrogenase (decarboxylating) subunit 1 (A6U207; by sequence model)
- Staphylococcus aureus (strain JH9): gcvPB, Probable glycine dehydrogenase (decarboxylating) subunit 2 (A5IT63; by sequence model); gcvPA, Probable glycine dehydrogenase (decarboxylating) subunit 1 (A5IT64; by sequence model)
- Staphylococcus aureus (strain MRSA252): gcvPA, Probable glycine dehydrogenase (decarboxylating) subunit 1 (Q6GGG3; by sequence model); gcvPB, Probable glycine dehydrogenase (decarboxylating) subunit 2 (Q6GGG4; by sequence model)
- Staphylococcus aureus (strain MSSA476): gcvPA, Probable glycine dehydrogenase (decarboxylating) subunit 1 (Q6G930; by sequence model); gcvPB, Probable glycine dehydrogenase (decarboxylating) subunit 2 (Q6G931; by sequence model)
- Staphylococcus aureus (strain MW2): gcvPA, Probable glycine dehydrogenase (decarboxylating) subunit 1 (Q8NWC9; by sequence model); gcvPB, Probable glycine dehydrogenase (decarboxylating) subunit 2 (Q8NWD0; by sequence model)
- Staphylococcus aureus (strain Mu3 / ATCC 700698): gcvPB, Probable glycine dehydrogenase (decarboxylating) subunit 2 (A7X2R9; by sequence model); gcvPA, Probable glycine dehydrogenase (decarboxylating) subunit 1 (A7X2S0; by sequence model)
- Staphylococcus aureus (strain Mu50 / ATCC 700699): gcvPA, Probable glycine dehydrogenase (decarboxylating) subunit 1 (P64217; by sequence model); gcvPB, Probable glycine dehydrogenase (decarboxylating) subunit 2 (P64219; by sequence model)
- Staphylococcus aureus (strain N315): gcvPA, Probable glycine dehydrogenase (decarboxylating) subunit 1 (P64218; by sequence model); gcvPB, Probable glycine dehydrogenase (decarboxylating) subunit 2 (P99168; by sequence model)
- Staphylococcus aureus (strain NCTC 8325 / PS 47): gcvPA, Probable glycine dehydrogenase (decarboxylating) subunit 1 (Q2FY34; by sequence model); gcvPB, Probable glycine dehydrogenase (decarboxylating) subunit 2 (Q2FY35; by sequence model)
- Staphylococcus aureus (strain Newman): gcvPB, Probable glycine dehydrogenase (decarboxylating) subunit 2 (A6QH79; by sequence model)
- Staphylococcus aureus (strain USA300 / TCH1516): gcvPB, Probable glycine dehydrogenase (decarboxylating) subunit 2 (A8Z474; by sequence model)
- Staphylococcus aureus (strain USA300): gcvPA, Probable glycine dehydrogenase (decarboxylating) subunit 1 (Q2FGI6; by sequence model); gcvPB, Probable glycine dehydrogenase (decarboxylating) subunit 2 (Q2FGI7; by sequence model)
- Staphylococcus aureus (strain bovine RF122 / ET3-1): gcvPB, Probable glycine dehydrogenase (decarboxylating) subunit 2 (Q2YSZ4; by sequence model)
- Staphylococcus carnosus (strain TM300): gcvPA, Probable glycine dehydrogenase (decarboxylating) subunit 1 (B9DNN6; by sequence model)
- Staphylococcus epidermidis (strain ATCC 12228 / FDA PCI 1200): gcvPA, Probable glycine dehydrogenase (decarboxylating) subunit 1 (Q8CMM0; by sequence model); gcvPB, Probable glycine dehydrogenase (decarboxylating) subunit 2 (Q8CMM1; by sequence model)
- Staphylococcus epidermidis (strain ATCC 35984 / DSM 28319 / BCRC 17069 / CCUG 31568 / BM 3577 / RP62A): gcvPA, Probable glycine dehydrogenase (decarboxylating) subunit 1 (Q5HP13; by sequence model); gcvPB, Probable glycine dehydrogenase (decarboxylating) subunit 2 (Q5HP14; by sequence model)
- Staphylococcus haemolyticus (strain JCSC1435): gcvPB, Probable glycine dehydrogenase (decarboxylating) subunit 2 (Q4L6N5; by sequence model); gcvPA, Probable glycine dehydrogenase (decarboxylating) subunit 1 (Q4L6N6; by sequence model)
- Staphylococcus saprophyticus subsp. saprophyticus (strain ATCC 15305 / DSM 20229 / NCIMB 8711 / NCTC 7292 / S-41): gcvPB, Probable glycine dehydrogenase (decarboxylating) subunit 2 (Q49XX9; by sequence model); gcvPA, Probable glycine dehydrogenase (decarboxylating) subunit 1 (Q49XY0; by sequence model)
- Staphylothermus marinus (strain ATCC 43588 / DSM 3639 / JCM 9404 / F1): gcvPA, Probable glycine dehydrogenase (decarboxylating) subunit 1 (A3DNJ9; by sequence model); gcvPB, Probable glycine dehydrogenase (decarboxylating) subunit 2 (A3DNK0; by sequence model)
- Stenotrophomonas maltophilia (strain K279a): gcvP, Glycine dehydrogenase (decarboxylating) (B2FQE7; by sequence model)
- Stenotrophomonas maltophilia (strain R551-3): gcvP, Glycine dehydrogenase (decarboxylating) (B4SS67; by sequence model)
- Streptomyces avermitilis (strain ATCC 31267 / DSM 46492 / JCM 5070 / NBRC 14893 / NCIMB 12804 / NRRL 8165 / MA-4680): gcvP, Glycine dehydrogenase (decarboxylating) (Q827D7; by sequence model)
- Streptomyces coelicolor (strain ATCC BAA-471 / A3(2) / M145): gcvP, Glycine dehydrogenase (decarboxylating) (Q9AK84; by sequence model)
- Streptomyces griseus subsp. griseus (strain JCM 4626 / CBS 651.72 / NBRC 13350 / KCC S-0626 / ISP 5235): gcvP, Glycine dehydrogenase (decarboxylating) (B1W4G3; by sequence model)
- Stutzerimonas stutzeri (strain A1501) (Pseudomonas stutzeri): gcvP, Glycine dehydrogenase (decarboxylating) (A4VRT4; by sequence model)
- Sulfolobus acidocaldarius (strain ATCC 33909 / DSM 639 / JCM 8929 / NBRC 15157 / NCIMB 11770): gcvPA, Probable glycine dehydrogenase (decarboxylating) subunit 1 (Q4J915; by sequence model)
- Sulfurisphaera tokodaii (strain DSM 16993 / JCM 10545 / NBRC 100140 / 7) (Sulfolobus tokodaii): gcvPB, Probable glycine dehydrogenase (decarboxylating) subunit 2 (Q972C0; by sequence model); gcvPA, Probable glycine dehydrogenase (decarboxylating) subunit 1 (Q972C1; by sequence model)
- Synechococcus sp. (strain CC9902): gcvP, Glycine dehydrogenase (decarboxylating) (Q3AUM0; by sequence model)
- Synechococcus sp. (strain RCC307): gcvP, Glycine dehydrogenase (decarboxylating) (A5GWN4; by sequence model)
- Synechocystis sp. (strain ATCC 27184 / PCC 6803 / Kazusa): gcvP, Glycine dehydrogenase (decarboxylating) (P74416; by sequence model)
- Syntrophomonas wolfei subsp. wolfei (strain DSM 2245B / Goettingen): gcvPA, Probable glycine dehydrogenase (decarboxylating) subunit 1 (Q0AVH8; by sequence model); gcvPB, Probable glycine dehydrogenase (decarboxylating) subunit 2 (Q0AVH9; by sequence model)
- Teredinibacter turnerae (strain ATCC 39867 / T7901): gcvP, Glycine dehydrogenase (decarboxylating) (C5BNY8; by sequence model)
- Thermococcus gammatolerans (strain DSM 15229 / JCM 11827 / EJ3): gcvPB, Probable glycine dehydrogenase (decarboxylating) subunit 2 (C5A7J0; by sequence model); gcvPA, Probable glycine dehydrogenase (decarboxylating) subunit 1 (C5A7J1; by sequence model)
- Thermococcus kodakarensis (strain ATCC BAA-918 / JCM 12380 / KOD1) (Pyrococcus kodakaraensis (strain KOD1)): gcvPA, Probable glycine dehydrogenase (decarboxylating) subunit 1 (Q5JGX5; by sequence model); gcvPB, Probable glycine dehydrogenase (decarboxylating) subunit 2 (Q5JGX6; by sequence model)
- Thermococcus onnurineus (strain NA1): gcvPA, Probable glycine dehydrogenase (decarboxylating) subunit 1 (B6YT11; by sequence model); gcvPB, Probable glycine dehydrogenase (decarboxylating) subunit 2 (B6YT12; by sequence model)
- Thermomicrobium roseum (strain ATCC 27502 / DSM 5159 / P-2): gcvPA, Probable glycine dehydrogenase (decarboxylating) subunit 1 (B9KZ42; by sequence model)
- Thermoplasma acidophilum (strain ATCC 25905 / DSM 1728 / JCM 9062 / NBRC 15155 / AMRC-C165): gcvPA, Probable glycine dehydrogenase (decarboxylating) subunit 1 (Q9HII1; by sequence model); gcvPB, Probable glycine dehydrogenase (decarboxylating) subunit 2 (Q9HII2; by sequence model)
- Thermoplasma volcanium (strain ATCC 51530 / DSM 4299 / JCM 9571 / NBRC 15438 / GSS1): gcvPB, Probable glycine dehydrogenase (decarboxylating) subunit 2 (Q97C04; by sequence model); gcvPA, Probable glycine dehydrogenase (decarboxylating) subunit 1 (Q97C05; by sequence model)
- Thermosipho africanus (strain TCF52B): gcvPB, Probable glycine dehydrogenase (decarboxylating) subunit 2 (B7IF24; by sequence model)
- Thermosipho melanesiensis (strain DSM 12029 / CIP 104789 / BI429): gcvPB, Probable glycine dehydrogenase (decarboxylating) subunit 2 (A6LP69; by sequence model)
- Thermosynechococcus vestitus (strain NIES-2133 / IAM M-273 / BP-1): gcvP, Glycine dehydrogenase (decarboxylating) (Q8DII3; by sequence model)
- Thermotoga maritima (strain ATCC 43589 / DSM 3109 / JCM 10099 / NBRC 100826 / MSB8): gcvPA, Probable glycine dehydrogenase (decarboxylating) subunit 1 (Q9WY56; by sequence model); gcvPB, Probable glycine dehydrogenase (decarboxylating) subunit 2 (Q9WY57; by sequence model)
- Thermotoga neapolitana (strain ATCC 49049 / DSM 4359 / NBRC 107923 / NS-E): gcvPB, Probable glycine dehydrogenase (decarboxylating) subunit 2 (B9K6R4; by sequence model)
- Thermotoga petrophila (strain ATCC BAA-488 / DSM 13995 / JCM 10881 / RKU-1): gcvPB, Probable glycine dehydrogenase (decarboxylating) subunit 2 (A5IKK7; by sequence model); gcvPA, Probable glycine dehydrogenase (decarboxylating) subunit 1 (A5IKK8; by sequence model)
- Thermotoga sp. (strain RQ2): gcvPB, Probable glycine dehydrogenase (decarboxylating) subunit 2 (B1L9T8; by sequence model); gcvPA, Probable glycine dehydrogenase (decarboxylating) subunit 1 (B1L9T9; by sequence model)
- Thermus thermophilus (strain ATCC 27634 / DSM 579 / HB8): gcvPB, Probable glycine dehydrogenase (decarboxylating) subunit 2 (Q5SKW7; by sequence model)
- Thermus thermophilus (strain ATCC BAA-163 / DSM 7039 / HB27): gcvPB, Probable glycine dehydrogenase (decarboxylating) subunit 2 (P62030; by sequence model)
- Thioalkalivibrio sulfidiphilus (strain HL-EbGR7): gcvPB, Probable glycine dehydrogenase (decarboxylating) subunit 2 (B8GN14; by sequence model); gcvPA, Probable glycine dehydrogenase (decarboxylating) subunit 1 (B8GN16; by sequence model)
- Thiobacillus denitrificans (strain ATCC 25259 / T1): gcvPA, Probable glycine dehydrogenase (decarboxylating) subunit 1 (Q3SMB8; by sequence model); gcvPB, Probable glycine dehydrogenase (decarboxylating) subunit 2 (Q3SMC1; by sequence model)
- Treponema denticola (strain ATCC 35405 / DSM 14222 / CIP 103919 / JCM 8153 / KCTC 15104): gcvPB, Probable glycine dehydrogenase (decarboxylating) subunit 2 (P62031; by sequence model)
- Trichormus variabilis (strain ATCC 29413 / PCC 7937) (Anabaena variabilis): gcvP, Glycine dehydrogenase (decarboxylating) (Q3M9G1; by sequence model)
- Tropheryma whipplei (strain TW08/27) (Whipple's bacillus): gcvP, Glycine dehydrogenase (decarboxylating) (Q83IA7; by sequence model)
- Tropheryma whipplei (strain Twist) (Whipple's bacillus): gcvP, Glycine dehydrogenase (decarboxylating) (Q83GV1; by sequence model)
- Variovorax paradoxus (strain S110): gcvP, Glycine dehydrogenase (decarboxylating) (C5CRW8; by sequence model)
- Vibrio campbellii (strain ATCC BAA-1116): gcvP, Glycine dehydrogenase (decarboxylating) (A7N5C4; by sequence model)
- Vibrio cholerae serotype O1 (strain ATCC 39541 / Classical Ogawa 395 / O395): gcvP, Glycine dehydrogenase (decarboxylating) (A5EYY8; by sequence model)
- Vibrio cholerae serotype O1 (strain M66-2): gcvP, Glycine dehydrogenase (decarboxylating) (C3LUU7; by sequence model)
- Vibrio parahaemolyticus serotype O3:K6 (strain RIMD 2210633): gcvP, Glycine dehydrogenase (decarboxylating) (Q87I05; by sequence model)
- Vibrio vulnificus (strain CMCP6): gcvP, Glycine dehydrogenase (decarboxylating) (Q8D7G7; by sequence model)
- Vibrio vulnificus (strain YJ016): gcvP, Glycine dehydrogenase (decarboxylating) (Q7MEH9; by sequence model)
- Xanthobacter versatilis: gcvPA, Probable glycine dehydrogenase (decarboxylating) subunit 1 (A7IHE9; by sequence model)
- Xanthomonas campestris pv. campestris (strain 8004): gcvP, Glycine dehydrogenase (decarboxylating) (Q4URZ4; by sequence model)
- Xanthomonas campestris pv. campestris (strain ATCC 33913 / DSM 3586 / NCPPB 528 / LMG 568 / P 25): gcvP, Glycine dehydrogenase (decarboxylating) (Q8PBK7; by sequence model)
- Xanthomonas citri pv. citri (strain 306): gcvP, Glycine dehydrogenase (decarboxylating) (Q8PN59; by sequence model)
- Xanthomonas euvesicatoria pv. vesicatoria (strain 85-10) (Xanthomonas campestris pv. vesicatoria): gcvP, Glycine dehydrogenase (decarboxylating) (Q3BW89; by sequence model)
- Xanthomonas oryzae pv. oryzae (strain MAFF 311018): gcvP, Glycine dehydrogenase (decarboxylating) (Q2P021; by sequence model)
- Xylella fastidiosa (strain 9a5c): gcvP, Glycine dehydrogenase (decarboxylating) (Q9PDJ4; by sequence model)
- Xylella fastidiosa (strain Temecula1 / ATCC 700964): gcvP, Glycine dehydrogenase (decarboxylating) (Q87DR1; by sequence model)
- Yersinia enterocolitica serotype O:8 / biotype 1B (strain NCTC 13174 / 8081): gcvP, Glycine dehydrogenase (decarboxylating) (A1JPN3; by sequence model)
- Yersinia pestis: gcvP, Glycine dehydrogenase (decarboxylating) (Q8ZHI8; by sequence model)
- Yersinia pestis (strain Pestoides F): gcvP, Glycine dehydrogenase (decarboxylating) (A4TIA7; by sequence model)
- Yersinia pestis bv. Antiqua (strain Angola): gcvP, Glycine dehydrogenase (decarboxylating) (A9R4K8; by sequence model)
- Yersinia pestis bv. Antiqua (strain Antiqua): gcvP, Glycine dehydrogenase (decarboxylating) (Q1CB42; by sequence model)
- Yersinia pestis bv. Antiqua (strain Nepal516): gcvP, Glycine dehydrogenase (decarboxylating) (Q1CEZ9; by sequence model)
- Yersinia pseudotuberculosis serotype I (strain IP32953): gcvP, Glycine dehydrogenase (decarboxylating) (Q666R7; by sequence model)
- Yersinia pseudotuberculosis serotype IB (strain PB1/+): gcvP, Glycine dehydrogenase (decarboxylating) (B2K0Q3; by sequence model)
- Yersinia pseudotuberculosis serotype O:1b (strain IP 31758): gcvP, Glycine dehydrogenase (decarboxylating) (A7FF21; by sequence model)
- Yersinia pseudotuberculosis serotype O:3 (strain YPIII): gcvP, Glycine dehydrogenase (decarboxylating) (B1JNS8; by sequence model)

Literature: PMID:10966480, PMID:15642479, PMID:7440563
